Hypertension in Patients with Insulin Resistance: Etiopathogenesis and Management in Children
Hypertension in Patients with Insulin Resistance: Etiopathogenesis and Management in Children. Veronica Maria Tagi, et al. Int J Mol Sci. 2022 May;23(10):5814. PMC9144705, F1

Pathophysiological mechanisms linking IR and hypertension in children with DM. The signaling is impaired at the level of IRS-1, therefore, glucose transport is decreased and nitric oxide synthase activation is impaired, leading to decreased NOS production and therefore vasoconstriction. At the same time, insulin signalling through the MAPK pathway remains normally sensitive to insulin. For this reason, compensatory hyperinsulinemia (secondary to insulin resistance in the IRS-1/PI3K pathway) causes excessive stimulation of the MAPK pathway, which is involved in inflammation, vascular smooth muscle cell proliferation, and atherogenesis. Ab—Abbreviations: NOS—nitric oxide synthase; SHC—Src homology collagen.
